One subsystem of iECBD_1354, a genome-scale metabolic model of Escherichia coli 'BL21-Gold(DE3)pLysS AG': 116 reactions and 78 genes.

1. Silver transport out via proton antiport
   Silver [cytosol] + H+ [extracellular space] → Silver [extracellular space] + H+ [cytosol]
   Genes: ECBD_3090 and ECBD_3089 and ECBD_3088 and ECBD_3087

2. Aerobactin reductase
   2 Aerobactin + Flavin adenine dinucleotide reduced → 2 Aerobactin minus Fe3 + Flavin adenine dinucleotide oxidized + 2 Fe2+ + 2 H+  (cytosol)

3. Aerobactin secretion (to periplasm)
   Aerobactin minus Fe3 [cytosol] + H+ [periplasm] → Aerobactin minus Fe3 [periplasm] + H+ [cytosol]

4. Iron (Fe+2) transport out via proton antiport (periplasm)
   Fe2+ [cytosol] + H+ [periplasm] → Fe2+ [periplasm] + H+ [cytosol]
   Genes: ECBD_4109

5. Iron (II) transport via ABC system (periplasm)
   ATP [cytosol] + Fe2+ [periplasm] + H2O [cytosol] → ADP [cytosol] + Fe2+ [cytosol] + H+ [cytosol] + Phosphate [cytosol]
   Genes: ECBD_0336

6. Iron (II) transport in via proton symport (periplasm)
   Fe2+ [periplasm] + H+ [periplasm] → Fe2+ [cytosol] + H+ [cytosol]
   Genes: ECBD_1281

7. Ferroxidase, EC 1.16.3.1
   4 Fe2+ + 4 H+ + O2 → 4 Iron (Fe3+) + 2 H2O  (periplasm)
   Genes: ECBD_3496

8. Iron (III) transport via ABC system (periplasm to cytoplasm), EC 3.6.3.30
   ATP [cytosol] + Iron (Fe3+) [periplasm] + H2O [cytosol] → ADP [cytosol] + Iron (Fe3+) [cytosol] + H+ [cytosol] + Phosphate [cytosol]

9. Iron (+2) transport in via permease (no H+)
   Fe2+ [periplasm] → Fe2+ [cytosol]
   Genes: ECBD_0700

10. Aerobactin reductase
   2 Aerobactin + Reduced FMN → 2 Aerobactin minus Fe3 + 2 Fe2+ + FMN + 2 H+  (cytosol)

11. Aerobactin reductase
   2 Aerobactin + Reduced riboflavin → 2 Aerobactin minus Fe3 + 2 Fe2+ + 2 H+ + Riboflavin  (cytosol)

12. Aerobactin Fe-loading reaction (spontaneous)
   Aerobactin minus Fe3 + Iron (Fe3+) → Aerobactin  (extracellular space)
   Genes: none (spontaneous)

13. Cyanide sulfurtransferase (periplasmic), EC 2.8.1.1
   Hydrogen cyanide + Thiosulfate → H+ + Sulfite + Thiocyanate  (periplasm)
   Genes: ECBD_2309

14. Calcium (Ca+2) transport out via proton antiport (periplasm)
   Calcium [cytosol] + H+ [periplasm] → Calcium [periplasm] + H+ [cytosol]
   Genes: ECBD_2403

15. Calcium / sodium antiporter (1:1)
   Calcium [cytosol] + Sodium [periplasm] ⇌ Calcium [periplasm] + Sodium [cytosol]
   Genes: ECBD_0546

16. Chloride transport out via proton antiport (2:1) (periplasm)
   2 Chloride [periplasm] + H+ [cytosol] → 2 Chloride [cytosol] + H+ [periplasm]
   Genes: ECBD_3463 or ECBD_2054

17. Coprogen(Fe(III)) reductase
   2 Coprogen + Flavin adenine dinucleotide reduced → 2 Coprogen unloaded (no Fe(III)) + Flavin adenine dinucleotide oxidized + 2 Fe2+ + 2 H+  (cytosol)

18. Coprogen unloaded secretion
   Coprogen unloaded (no Fe(III)) [cytosol] + H+ [periplasm] → Coprogen unloaded (no Fe(III)) [periplasm] + H+ [cytosol]

19. Coprogen unloaded secretion (extracellular)
   Coprogen unloaded (no Fe(III)) [periplasm] + H+ [periplasm] → Coprogen unloaded (no Fe(III)) [extracellular space] + H+ [cytosol]

20. Coprogen Fe-loading reaction (spontaneaous)
   Coprogen unloaded (no Fe(III)) + Iron (Fe3+) → Coprogen  (extracellular space)
   Genes: none (spontaneous)

21. Coprogen(Fe(III)) reductase
   2 Coprogen + Reduced FMN → 2 Coprogen unloaded (no Fe(III)) + 2 Fe2+ + FMN + 2 H+  (cytosol)

22. Coprogen(Fe(III)) reductase
   2 Coprogen + Reduced riboflavin → 2 Coprogen unloaded (no Fe(III)) + 2 Fe2+ + 2 H+ + Riboflavin  (cytosol)

23. Copper (Cu +1) ABC transporter (periplasm), EC 3.6.3.54
   ATP [cytosol] + Cu+ [cytosol] + H2O [cytosol] → ADP [cytosol] + Cu+ [periplasm] + H+ [cytosol] + Phosphate [cytosol]
   Genes: ECBD_3172

24. Cuprous Oxidase (Cu+1), EC 1.16.3
   4 Cu+ + 4 H+ + O2 → 4 Copper + 2 H2O  (periplasm)
   Genes: ECBD_3496

25. Copper transport in via permease (no H+)
   Copper [periplasm] → Copper [cytosol]
   Genes: ECBD_0700

26. Copper (Cu+2) ABC transporter (periplasm), EC 3.6.3.4
   ATP [cytosol] + Copper [cytosol] + H2O [cytosol] → ADP [cytosol] + Copper [periplasm] + H+ [cytosol] + Phosphate [cytosol]
   Genes: ECBD_0272

27. Fe-enterobactin transport via ABC system (periplasm), EC 3.6.3.34
   ATP [cytosol] + Fe-enterobactin [periplasm] + H2O [cytosol] → ADP [cytosol] + Fe-enterobactin [cytosol] + H+ [cytosol] + Phosphate [cytosol]
   Genes: ECBD_3063 and ECBD_3067 and ECBD_3065 and ECBD_3066

28. Fe-enterobactin reduction (Fe(III)-unloading)
   Flavin adenine dinucleotide reduced + 2 Fe-enterobactin → 2 Enterochelin + Flavin adenine dinucleotide oxidized + 2 Fe2+ + 2 H+  (cytosol)

29. Enterochelin Esterase, EC 3.1.1
   Enterochelin + 3 H2O → 3 2,3-dihydroxybenzoylserine + 3 H+  (cytosol)
   Genes: ECBD_3071

30. Enterobactin hydrolase
   Enterochelin + H2O → 2-3-dihydroxybenzoylserine trimer  (cytosol)
   Genes: ECBD_3071

31. Enterochelin Esterase (Fe containing)
   Fe-enterobactin + 3 H2O → 3 2,3-dihydroxybenzoylserine + Iron (Fe3+) + 3 H+  (cytosol)
   Genes: ECBD_3071

32. Fe-enterobactin reduction (Fe(III)-unloading)
   2 Fe-enterobactin + Reduced FMN → 2 Enterochelin + 2 Fe2+ + FMN + 2 H+  (cytosol)

33. Fe-enterobactin reduction (Fe(III)-unloading)
   2 Fe-enterobactin + Reduced riboflavin → 2 Enterochelin + 2 Fe2+ + 2 H+ + Riboflavin  (cytosol)

34. Enterochelin transport (secretion periplasm)
   Enterochelin [periplasm] + H+ [periplasm] → Enterochelin [extracellular space] + H+ [cytosol]
   Genes: ECBD_0704

35. Enterobactin Fe(III) binding (spontaneous)
   Enterochelin + Iron (Fe3+) → Fe-enterobactin  (extracellular space)
   Genes: none (spontaneous)

36. FMNH2-dependent monooxygenase, EC 1.14.14.5
   Reduced FMN + Isethionic acid + O2 → FMN + Glycolaldehyde + H2O + H+ + Sulfite  (cytosol)
   Genes: ECBD_2660

37. FMNH2-dependent monooxygenase (methanesulfonate), EC 1.14.14.34, 1.14.14.5
   Reduced FMN + Methanesulfonate + O2 → Formaldehyde + FMN + H2O + H+ + Sulfite  (cytosol)
   Genes: ECBD_2660

38. FMNH2-dependent monooxygenase (ethanesulfonate)
   Ethanesulfonate + Reduced FMN + O2 → Acetaldehyde + FMN + H2O + H+ + Sulfite  (cytosol)
   Genes: ECBD_2660

39. Ferroxamine transport via ABC system (periplasm)
   ATP [cytosol] + Generic ferrioxamine-Fe-III [periplasm] + H2O [cytosol] → ADP [cytosol] + Generic ferrioxamine-Fe-III [cytosol] + H+ [cytosol] + Phosphate [cytosol]
   Genes: ECBD_3465 and ECBD_3467 and ECBD_3466

40. Ferroxamine reductase
   Flavin adenine dinucleotide reduced + 2 Generic ferrioxamine-Fe-III → Flavin adenine dinucleotide oxidized + 2 Fe2+ + 2 Ferroxamine minus Fe(3) + 2 H+  (cytosol)
   Genes: ECBD_3652

41. Ferroxamine (minus Fe3) secretion (to periplasm)
   Ferroxamine minus Fe(3) [cytosol] + H+ [periplasm] → Ferroxamine minus Fe(3) [periplasm] + H+ [cytosol]

42. Ferroxamine (minus Fe3) secretion (to extracellular)
   Ferroxamine minus Fe(3) [periplasm] + H+ [periplasm] → Ferroxamine minus Fe(3) [extracellular space] + H+ [cytosol]

43. Ferroxamine Fe3-loading reaction (spontaneous)
   Iron (Fe3+) + Ferroxamine minus Fe(3) → Generic ferrioxamine-Fe-III  (extracellular space)
   Genes: none (spontaneous)

44. Ferroxamine reductase
   2 Generic ferrioxamine-Fe-III + Reduced FMN → 2 Fe2+ + 2 Ferroxamine minus Fe(3) + FMN + 2 H+  (cytosol)
   Genes: ECBD_3652

45. Ferroxamine reductase
   2 Generic ferrioxamine-Fe-III + Reduced riboflavin → 2 Fe2+ + 2 Ferroxamine minus Fe(3) + 2 H+ + Riboflavin  (cytosol)
   Genes: ECBD_3652

46. FMNH2-dependent monooxygenase (butanesulfonate), EC 1.14.14.5
   Butanesulfonate + Reduced FMN + O2 → Butanal + FMN + H2O + H+ + Sulfite  (cytosol)
   Genes: ECBD_2660

47. FMNH2-dependent monooxygenase (sulfoacetate)
   Reduced FMN + O2 + Sulfoacetate → FMN + Glyoxylate + H2O + H+ + Sulfite  (cytosol)
   Genes: ECBD_2660

48. Iron transport from ferric-dicitrate via ABC system (periplasm)
   ATP [cytosol] + Fe(III)dicitrate [periplasm] + H2O [cytosol] → ADP [cytosol] + 2 Citrate [cytosol] + Iron (Fe3+) [cytosol] + H+ [cytosol] + Phosphate [cytosol]
   Genes: ECBD_3748 and ECBD_3749 and ECBD_3750 and ECBD_3751

49. Ferric 2,3-dihydroxybenzoylserine transport via ABC system (periplasm)
   ATP [cytosol] + Ferric 2,3-dihydroxybenzoylserine [periplasm] + H2O [cytosol] → ADP [cytosol] + Ferric 2,3-dihydroxybenzoylserine [cytosol] + H+ [cytosol] + Phosphate [cytosol]
   Genes: ECBD_3063 and ECBD_3067 and ECBD_3065 and ECBD_3066

50. Release of Fe(III) from ferric 2,3-dihydroxybenzoylserine
   Ferric 2,3-dihydroxybenzoylserine → 2,3-dihydroxybenzoylserine + Iron (Fe3+)  (cytosol)

51. Ferric-dicitrate transport via ABC system (periplasm)
   ATP [cytosol] + Fe(III)hydroxamate [periplasm] + H2O [cytosol] → ADP [cytosol] + Fe(III)hydroxamate [cytosol] + H+ [cytosol] + Phosphate [cytosol]
   Genes: ECBD_3465 and ECBD_3467 and ECBD_3466

52. Fe(III)hydroxamate reductase
   Flavin adenine dinucleotide reduced + 2 Fe(III)hydroxamate → Flavin adenine dinucleotide oxidized + 2 Fe2+ + 2 Fe(III)hydoxamate, unloaded + 2 H+  (cytosol)

53. Fe(III)hydroxamate unloaded secretion
   Fe(III)hydoxamate, unloaded [cytosol] + H+ [periplasm] → Fe(III)hydoxamate, unloaded [periplasm] + H+ [cytosol]

54. Fe(III)hydroxamate unloaded secretion (extracellular)
   Fe(III)hydoxamate, unloaded [periplasm] + H+ [periplasm] → Fe(III)hydoxamate, unloaded [extracellular space] + H+ [cytosol]

55. Fe(III) hydroxamate Fe-loading reaction (spontaneaous)
   Iron (Fe3+) + Fe(III)hydoxamate, unloaded → Fe(III)hydroxamate  (extracellular space)
   Genes: none (spontaneous)

56. Fe(III)hydroxamate reductase
   2 Fe(III)hydroxamate + Reduced FMN → 2 Fe2+ + 2 Fe(III)hydoxamate, unloaded + FMN + 2 H+  (cytosol)

57. Fe(III)hydroxamate reductase
   2 Fe(III)hydroxamate + Reduced riboflavin → 2 Fe2+ + 2 Fe(III)hydoxamate, unloaded + 2 H+ + Riboflavin  (cytosol)

58. Ferrichrome transport via ABC system (periplasm), EC 3.6.3.34
   ATP [cytosol] + Ferrichrome [periplasm] + H2O [cytosol] → ADP [cytosol] + Ferrichrome [cytosol] + H+ [cytosol] + Phosphate [cytosol]
   Genes: ECBD_3465 and ECBD_3467 and ECBD_3466

59. Ferrichrome reductase
   Flavin adenine dinucleotide reduced + 2 Ferrichrome → Flavin adenine dinucleotide oxidized + 2 Fe2+ + 2 Ferrichrome minus Fe(III) + 2 H+  (cytosol)

60. Ferrichrome (minus Fe) secretion (to periplasm)
   Ferrichrome minus Fe(III) [cytosol] + H+ [periplasm] → Ferrichrome minus Fe(III) [periplasm] + H+ [cytosol]

61. Ferrichrome (minus Fe) secretion (to extracellular)
   Ferrichrome minus Fe(III) [periplasm] + H+ [periplasm] → Ferrichrome minus Fe(III) [extracellular space] + H+ [cytosol]

62. Ferrichrome Fe(III)-loading reaction (spontaneous)
   Iron (Fe3+) + Ferrichrome minus Fe(III) → Ferrichrome  (extracellular space)
   Genes: none (spontaneous)

63. Ferrichrome reductase
   2 Ferrichrome + Reduced FMN → 2 Fe2+ + 2 Ferrichrome minus Fe(III) + FMN + 2 H+  (cytosol)

64. Ferrichrome reductase
   2 Ferrichrome + Reduced riboflavin → 2 Fe2+ + 2 Ferrichrome minus Fe(III) + 2 H+ + Riboflavin  (cytosol)

65. Hydrogen sulfide oxidation
   Hydrogen sulfide + 2 O2 → 2 H+ + Sulfate  (cytosol)

66. Mercury (Hg+2) ABC transporter (periplasm)
   ATP [cytosol] + H2O [cytosol] + Mercury charged 2 [cytosol] → ADP [cytosol] + H+ [cytosol] + Mercury charged 2 [periplasm] + Phosphate [cytosol]
   Genes: ECBD_0272

67. Mercury (Hg+2) transport out via proton antiport (periplasm)
   H+ [periplasm] + Mercury charged 2 [cytosol] → H+ [cytosol] + Mercury charged 2 [periplasm]
   Genes: ECBD_4109

68. Magnesium (Mg+2) transport in/out via proton antiport (periplasm)
   2 H+ [cytosol] + Magnesium [periplasm] ⇌ 2 H+ [periplasm] + Magnesium [cytosol]

69. Magnesium (+2) transport in via diffusion
   Magnesium [periplasm] → Magnesium [cytosol]
   Genes: ECBD_4224

70. Magnesium (Mg+2) ABC transporter (ubtake, periplasm), EC 3.6.3.2
   ATP [cytosol] + H2O [cytosol] + Magnesium [periplasm] → ADP [cytosol] + H+ [cytosol] + Magnesium [cytosol] + Phosphate [cytosol]
   Genes: ECBD_3791

71. Molybdate transport via ABC system (periplasm), EC 3.6.3.29
   ATP [cytosol] + H2O [cytosol] + Molybdate [periplasm] → ADP [cytosol] + H+ [cytosol] + Molybdate [cytosol] + Phosphate [cytosol]
   Genes: (ECBD_1259 and ECBD_1257 and ECBD_1258 and ECBD_4107) or (ECBD_1259 and ECBD_1256 and ECBD_1257 and ECBD_1258)

72. Sodium proton antiporter (H:NA is 1.5) (periplasm)
   3 H+ [periplasm] + 2 Sodium [cytosol] → 3 H+ [cytosol] + 2 Sodium [periplasm]
   Genes: ECBD_2436

73. Sodium proton antiporter (H:NA is 2) (periplasm)
   2 H+ [periplasm] + Sodium [cytosol] → 2 H+ [cytosol] + Sodium [periplasm]
   Genes: ECBD_3600

74. Sodium transport out via proton antiport (cytoplasm to periplasm)
   H+ [periplasm] + Sodium [cytosol] → H+ [cytosol] + Sodium [periplasm]
   Genes: ECBD_2781 or ECBD_2403

75. Nitrious oxide transport (diffusion)
   Nitrous oxide [periplasm] ⇌ Nitrous oxide [cytosol]
   Genes: none (spontaneous)

76. Ammonia reversible transport (periplasm)
   Ammonium [periplasm] ⇌ Ammonium [cytosol]
   Genes: ECBD_3204 (can also be spontaneous)

77. NO transport (diffusion)
   Nitric oxide [periplasm] ⇌ Nitric oxide [cytosol]
   Genes: none (spontaneous)

78. O2 transport via diffusion (periplasm)
   O2 [periplasm] ⇌ O2 [cytosol]
   Genes: none (spontaneous)

79. Phosphate reversible transport via symport (periplasm)
   H+ [periplasm] + Phosphate [periplasm] ⇌ H+ [cytosol] + Phosphate [cytosol]
   Genes: ECBD_0751 or ECBD_0248

80. Phosphate transport via ABC system (uptake, periplasm), EC 3.6.3.27
   ATP [cytosol] + H2O [cytosol] + Phosphate [periplasm] → ADP [cytosol] + H+ [cytosol] + 2 Phosphate [cytosol]
   Genes: ECBD_4306 and ECBD_4307 and ECBD_4305 and ECBD_4304

81. Selenate transport via proton symport (periplasm)
   2 H+ [periplasm] + Selenate [periplasm] → 2 H+ [cytosol] + Selenate [cytosol]
   Genes: ECBD_1259 and ECBD_1256 and ECBD_1257 and ECBD_1258

82. Selenate reductase
   Menaquinol 8 + Selenate → H2O + Menaquinone 8 + Selenite  (cytosol)
   Genes: ECBD_2059 and ECBD_2058 and ECBD_2057 and ECBD_2056

83. Selenate glutathione reductase
   4 Reduced glutathione + 2 H+ + Selenite → Selenodiglutathione + Oxidized glutathione + 3 H2O  (cytosol)

84. Selenate glutathione reductase II
   Selenodiglutathione + H+ + Nicotinamide adenine dinucleotide phosphate - reduced → Glutathiolselenolate + Reduced glutathione + Nicotinamide adenine dinucleotide phosphate  (cytosol)

85. Selenate glutathione reductase III
   Glutathiolselenolate + Nicotinamide adenine dinucleotide phosphate - reduced → Reduced glutathione + Nicotinamide adenine dinucleotide phosphate + Selenide  (cytosol)

86. Arsenate reductase, EC 1.20.4.1
   Arsenate + 2 Reduced glutathione → Arsenite + Oxidized glutathione + H2O  (cytosol)
   Genes: ECBD_0237 and ECBD_2536

87. Sulfate transport via ABC system (periplasm), EC 3.6.3.25
   ATP [cytosol] + H2O [cytosol] + Sulfate [periplasm] → ADP [cytosol] + H+ [cytosol] + Phosphate [cytosol] + Sulfate [cytosol]
   Genes: (ECBD_1259 and ECBD_1256 and ECBD_1257 and ECBD_1258) or (ECBD_1259 and ECBD_1257 and ECBD_1258 and ECBD_4107)

88. Selenite transport via proton symport (periplasm)
   H+ [periplasm] + Selenite [periplasm] → H+ [cytosol] + Selenite [cytosol]
   Genes: ECBD_1259 and ECBD_1256 and ECBD_1257 and ECBD_1258

89. SO2 transport via diffusion (periplasm)
   Sulfur dioxide [periplasm] ⇌ Sulfur dioxide [cytosol]
   Genes: none (spontaneous)

90. Sulfate transport in via proton symport (periplasm to cytoplasm)
   H+ [periplasm] + Sulfate [periplasm] → H+ [cytosol] + Sulfate [cytosol]
   Genes: ECBD_2415

91. Thiosulfate transport via ABC system (periplasm), EC 3.6.3.25
   ATP [cytosol] + H2O [cytosol] + Thiosulfate [periplasm] → ADP [cytosol] + H+ [cytosol] + Phosphate [cytosol] + Thiosulfate [cytosol]
   Genes: (ECBD_1259 and ECBD_1256 and ECBD_1257 and ECBD_1258) or (ECBD_1259 and ECBD_1257 and ECBD_1258 and ECBD_4107)

92. Salmochelin S4 Fe III transport via ABC system periplasm
   ATP [cytosol] + H2O [cytosol] + Salmochelin-S4-Fe-III [periplasm] → ADP [cytosol] + H+ [cytosol] + Phosphate [cytosol] + Salmochelin-S4-Fe-III [cytosol]
   Genes: ECBD_3063 and ECBD_3067 and ECBD_3065 and ECBD_3066

93. Salmochelin S4 Fe III binding spontaneous
   Iron (Fe3+) + Salmochelin-S4 → Salmochelin-S4-Fe-III  (extracellular space)
   Genes: none (spontaneous)

94. Salmochelin s2 Fe III sequestration
   Iron (Fe3+) + Salmochelin-S2 → Salmochelin-S2-Fe-III  (extracellular space)
   Genes: none (spontaneous)

95. Salmochelin s2 Fe III transport via ABC system periplasm
   ATP [cytosol] + H2O [cytosol] + Salmochelin-S2-Fe-III [periplasm] → ADP [cytosol] + H+ [cytosol] + Phosphate [cytosol] + Salmochelin-S2-Fe-III [cytosol]
   Genes: ECBD_3063 and ECBD_3067 and ECBD_3065 and ECBD_3066

96. Cadmium (Cd+2) ABC transporter (periplasm), EC 3.6.3.46, 3.6.3.3
   ATP [cytosol] + Cadmium [cytosol] + H2O [cytosol] → ADP [cytosol] + Cadmium [periplasm] + H+ [cytosol] + Phosphate [cytosol]
   Genes: ECBD_0272

97. Cadmium (+2) transport in via permease (no H+)
   Cadmium [periplasm] → Cadmium [cytosol]
   Genes: ECBD_0700

98. Cadmium (Cd+2) transport out via proton antiport (periplasm)
   Cadmium [cytosol] + H+ [periplasm] → Cadmium [periplasm] + H+ [cytosol]
   Genes: ECBD_4109 or ECBD_2915

99. Cobalt (Co+2) ABC transporter (periplasm)
   ATP [cytosol] + Co2+ [cytosol] + H2O [cytosol] → ADP [cytosol] + Co2+ [periplasm] + H+ [cytosol] + Phosphate [cytosol]
   Genes: ECBD_0272

100. Cobalt transport in via permease (no H+)
   Co2+ [periplasm] → Co2+ [cytosol]
   Genes: ECBD_0700 or ECBD_4224

101. Cobalt (Co+2) transport out via proton antiport (periplasm)
   Co2+ [cytosol] + H+ [periplasm] → Co2+ [periplasm] + H+ [cytosol]
   Genes: ECBD_2915 or ECBD_4109

102. Potassium ABC transporter (periplasm), EC 3.6.3.10, 3.6.3.12
   ATP [cytosol] + H2O [cytosol] + Potassium [periplasm] → ADP [cytosol] + H+ [cytosol] + Potassium [cytosol] + Phosphate [cytosol]
   Genes: ECBD_2962 and ECBD_2963 and ECBD_2964

103. Potassium transport out via proton antiport (periplasm)
   H+ [periplasm] + Potassium [cytosol] → H+ [cytosol] + Potassium [periplasm]
   Genes: ECBD_2403 or ECBD_2781 or ECBD_0398 or ECBD_3568

104. Potassium transport in via proton symport (periplasm)
   H+ [periplasm] + Potassium [periplasm] → H+ [cytosol] + Potassium [cytosol]
   Genes: (ECBD_2326 and ECBD_0462 and ECBD_4176) or ECBD_2372 or (ECBD_2326 and ECBD_0462 and ECBD_2255) or ECBD_4285

105. Manganese transport in via permease (no H+)
   Manganese [periplasm] → Manganese [cytosol]
   Genes: ECBD_0700

106. Manganese (Mn+2) transport out via proton antiport (periplasm)
   H+ [periplasm] + Manganese [cytosol] → H+ [cytosol] + Manganese [periplasm]
   Genes: ECBD_4109 or ECBD_2915

107. Nickle (Ni+2) ABC transporter (periplasm), EC 3.6.3.24
   ATP [cytosol] + H2O [cytosol] + Nickel [cytosol] → ADP [cytosol] + H+ [cytosol] + Nickel [periplasm] + Phosphate [cytosol]
   Genes: ECBD_0272

108. Nickel (+2) transport in via permease (no H+)
   Nickel [periplasm] → Nickel [cytosol]
   Genes: ECBD_4224

109. Nickle (Ni+2) transport out via proton antiport (periplasm)
   H+ [periplasm] + Nickel [cytosol] → H+ [cytosol] + Nickel [periplasm]
   Genes: ECBD_4109 or ECBD_2915

110. Nickel transport via ABC system (uptake, periplasm), EC 3.6.3.24
   ATP [cytosol] + H2O [cytosol] + Nickel [periplasm] → ADP [cytosol] + H+ [cytosol] + Nickel [cytosol] + Phosphate [cytosol]
   Genes: (ECBD_0265 and ECBD_0264 and ECBD_0263 and ECBD_0262 and ECBD_0261) or ECBD_3791

111. Nitrite transport in via proton symport, reversible (periplasm)
   H+ [periplasm] + Nitrite [periplasm] ⇌ H+ [cytosol] + Nitrite [cytosol]
   Genes: ECBD_0381 or ECBD_2395

112. Nitrate transport in via nitrite antiport (periplasm)
   Nitrite [cytosol] + Nitrate [periplasm] → Nitrite [periplasm] + Nitrate [cytosol]
   Genes: ECBD_2395 or ECBD_2169

113. Zinc (Zn+2) ABC transporter, efflux (periplasm), EC 3.6.3.5
   ATP [cytosol] + H2O [cytosol] + Zinc [cytosol] → ADP [cytosol] + H+ [cytosol] + Phosphate [cytosol] + Zinc [periplasm]
   Genes: ECBD_0272

114. Zinc transport in via permease (no H+)
   Zinc [periplasm] → Zinc [cytosol]
   Genes: ECBD_0700

115. Zinc (Zn+2) transport out via proton antiport (periplasm)
   H+ [periplasm] + Zinc [cytosol] → H+ [cytosol] + Zinc [periplasm]
   Genes: ECBD_4109 or ECBD_2915

116. Zinc (Zn+2) transport via ABC system (periplasm), EC 3.6.3.5
   ATP [cytosol] + H2O [cytosol] + Zinc [periplasm] → ADP [cytosol] + H+ [cytosol] + Phosphate [cytosol] + Zinc [cytosol]
   Genes: ECBD_1781 and ECBD_1779 and ECBD_1780

Genes: ECBD_3090, ECBD_3089, ECBD_3088, ECBD_3087, ECBD_2309, ECBD_0237, ECBD_2536, ECBD_0272, ECBD_4109, ECBD_2915, ECBD_0700, ECBD_2403, ECBD_0546, ECBD_4224, ECBD_3463, ECBD_2054, ECBD_3496, ECBD_3172, ECBD_3071, ECBD_3063, ECBD_3067, ECBD_3065, ECBD_3066, ECBD_0704, ECBD_3652, ECBD_2660, ECBD_3465, ECBD_3467, ECBD_3466, ECBD_0336, ECBD_1281, ECBD_3748, ECBD_3749, ECBD_3750, ECBD_3751, ECBD_2962, ECBD_2963, ECBD_2964, ECBD_2326, ECBD_0462, ECBD_4176, ECBD_2372, ECBD_2255, ECBD_4285, ECBD_2781, ECBD_0398, ECBD_3568, ECBD_3791, ECBD_1259, ECBD_1257, ECBD_1258, ECBD_4107, ECBD_1256, ECBD_2436, ECBD_3600, ECBD_3204, ECBD_0265, ECBD_0264, ECBD_0263, ECBD_0262, ECBD_0261, ECBD_0381, ECBD_2395, ECBD_2169, ECBD_0751, ECBD_0248, ECBD_4306, ECBD_4307, ECBD_4305, ECBD_4304, ECBD_2059, ECBD_2058, ECBD_2057, ECBD_2056, ECBD_2415, ECBD_1781, ECBD_1779, ECBD_1780

Subsystem: Inorganic Ion Transport and Metabolism